Virtual Cell model: Khalilimeybodi et al. 2022 J Physiol

cloned from 'Khalilimeybodi et al. 2022' owned by user mkm1712
cloned from 'YAPTAZ_Ali_calibration_lvl3' owned by user mkm1712
cloned from 'YAPTAZ_09092020_KS_LaminCellStiffnessV2_PR-9-21-2020-final' owned by user prangamani
cloned from 'YAPTAZ_09092020_KS_LaminCellStiffnessV2' owned by user kscott
cloned from 'YAPTAZ_03232020_KS_NewGeometry_FixZ' owned by user kscott2
cloned from 'YAPTAZ_03232020_KS_NewGeometry_nforboth' owned by user kscott
cloned from 'YAPTAZVgreaterp' owned by user khaffey

Compartments: ECM; Cyto; Nuc; ER; NM; PM; ERM

Species
- RhoAGTP_MEM [PM]: initial 0
- Fakp [Cyto]: initial 0
- RhoAGDP [Cyto]: initial 1
- Fak [Cyto]: initial 1
- ROCK_S [Cyto]: initial 0
- ROCK [Cyto]: initial 1
- mDia [Cyto]: initial 0.8
- mDia_S [Cyto]: initial 0
- Myo [Cyto]: initial 5
- Myo_S [Cyto]: initial 0
- LIMK [Cyto]: initial 2
- CofilinP [Cyto]: initial 0
- LIMK_S [Cyto]: initial 0
- Cofilin [Cyto]: initial 2
- F_actin [Cyto]: initial 0
- G_actin [Cyto]: initial 500
- YAPTAZcP [Cyto]: initial 0
- YAPTAZc [Cyto]: initial 1
- YAPTAZnuc [Nuc]: initial 0
- NPC_S [NM]: initial 0
- NPC [NM]: initial 6.5
- LaminA [NM]: initial 0
- LaminAp [NM]: initial 3500
- Ca_Ext [ECM]: initial 950
- Ca_Cyt [Cyto]: initial 0.095
- Ca_ER [ER]: initial 400
- L_GR [PM]: initial 0
- GR [PM]: initial 2.93
- GqGDP [PM]: initial 10000
- L_GR_GqGDP [PM]: initial 0
- GR_GqGDP [PM]: initial 1.07
- GqGTP [PM]: initial 0
- Ligand [ECM]: initial 0
- L_GR_GqGDP_P [PM]: initial 0
- PLCB [PM]: initial 90.9
- PLCB_GqGTP [PM]: initial 0
- PLCB_Ca [PM]: initial 8.63
- PLCB_Ca_GqGTP [PM]: initial 0
- PIP2 [PM]: initial 4000
- IP3 [Cyto]: initial 0
- DAG [Cyto]: initial 0.463
- cPKC [Cyto]: initial 0.57
- cPKC_Ca [Cyto]: initial 0
- cPKC_Ca_DAG [Cyto]: initial 0
- nPKC [Cyto]: initial 0.33
- nPKC_DAG [Cyto]: initial 0
- LATS12 [Cyto]: initial 1
- LATS12_P [Cyto]: initial 0
- MST12 [Cyto]: initial 1
- cPKC_Ca_DAG_S [Cyto]: initial 0
- MST12P [Cyto]: initial 0
- aPKC [Cyto]: initial 0.1
- AKTPP [Cyto]: initial 0
- AKT [Cyto]: initial 0.04
- JNK [Cyto]: initial 1
- JNK_p [Cyto]: initial 0
- Pyk2 [Cyto]: initial 1
- Pyk2_p [Cyto]: initial 0
- Buffercyt [Cyto]: initial 350
- Buffercyt_Ca [Cyto]: initial 0
- CaM [Cyto]: initial 6
- CaMKII [Cyto]: initial 20
- CaMKIIP [Cyto]: initial 0
- Arp23 [Cyto]: initial 5
- Arp23_S [Cyto]: initial 0
- Ca_CaM [Cyto]: initial 0
- PA [PM]: initial 1000
- TG [ECM]: initial 0
- TGS [Cyto]: initial 1
- TGSm [Cyto]: initial 0
- PP2Ac [Cyto]: initial 1
- PP2Ac_S [Cyto]: initial 0
- Merlin [Cyto]: initial 1
- Merlin_S [Cyto]: initial 0

Reactions
1. R37: RhoAGTP_MEM [PM] => RhoAGDP [Cyto]
   rate = ((Kf * RhoAGTP_MEM) - (Kr * RhoAGDP))
   with Kf = 0.625 s-1, Kr = 0 molecules.um-2.s-1.uM-1
   in PM
2. R38: ROCK [Cyto] => ROCK_S [Cyto]
   modifier: RhoAGTP_MEM [PM]
   rate = ((Kf * ROCK) - (Kr * ROCK_S))
   with Kf = (krp * RhoAGTP_MEM) molecules.um-2.s-1.uM-1, Kr = 0 molecules.um-2.s-1.uM-1
   in PM
3. R40: mDia [Cyto] => mDia_S [Cyto]
   modifier: RhoAGTP_MEM [PM]
   rate = ((Kf * mDia) - (Kr * mDia_S))
   with Kf = (kmp * RhoAGTP_MEM) molecules.um-2.s-1.uM-1, Kr = 0 molecules.um-2.s-1.uM-1
   in PM
4. R39: ROCK_S [Cyto] => ROCK [Cyto]
   rate = ((Kf * ROCK_S) - (Kr * ROCK))
   with Kf = kdrock s-1, Kr = 0 s-1
   in Cyto
5. R43: LIMK [Cyto] <=> LIMK_S [Cyto]
   modifiers: ROCK_S [Cyto], CaMKIIP [Cyto]
   rate = ((Kf * LIMK) - (Kr * LIMK_S))
   with Kf = ((kf1 * (1.0 + (0.5 * tau * (1.0 + tanh((20.0 * (ROCK_S - ROCKT)))) * ROCK_S))) + (kf2 * CaMKIIP)) s-1, Kr = kr s-1, kf2 = 0.0055 s-1.uM-1, kf1 = 0.07 s-1, kr = 2 s-1
   in Cyto
6. R51: Myo [Cyto] <=> Myo_S [Cyto]
   modifier: ROCK_S [Cyto]
   rate = ((Kf * Myo) - (Kr * Myo_S))
   with Kf = (kmr * (1.0 + (0.5 * epsilon * (1.0 + tanh((sc1 * (ROCK_S - ROCKT)))) * ROCK_S))) s-1, Kr = kdmy s-1
   in Cyto
7. R44: CofilinP [Cyto] <=> Cofilin [Cyto]
   modifier: LIMK_S [Cyto]
   rate = ((Kf * CofilinP) - (Kr * Cofilin))
   with Kf = kturnover s-1, Kr = (kcatcof * LIMK_S / (kmCof + Cofilin)) s-1, kcatcof = 0.34 s-1.uM-1, kmCof = 4 uM
   in Cyto
8. R42: G_actin [Cyto] <=> F_actin [Cyto]
   modifiers: mDia_S [Cyto], Arp23_S [Cyto], Ca_Cyt [Cyto], Cofilin [Cyto]
   rate = ((Kf * G_actin) - (Kr * F_actin))
   with Kf = ((kf1 * (1.0 + (0.5 * alpha * (1.0 + tanh((20.0 * (mDia_S - mDiaT)))) * mDia_S))) + (Arp23_S * Kf2) + (Ca_Cyt * Kf3)) s-1, Kr = (kr1 + (kr2 * Cofilin)) s-1, Kf2 = 20 uM-1.s-1, Kf3 = 60 uM-1.s-1, kf1 = 0.4 s-1, kr2 = 4 uM-1.s-1, kr1 = 3.5 s-1
   in Cyto
9. R41: mDia_S [Cyto] => mDia [Cyto]
   rate = ((Kf * mDia_S) - (Kr * mDia))
   with Kf = kdmdia s-1, Kr = 0 s-1
   in Cyto
10. R55: YAPTAZcP [Cyto] <=> YAPTAZc [Cyto]
   modifiers: Myo_S [Cyto], F_actin [Cyto]
   rate = ((Kf * YAPTAZcP) - (Kr * YAPTAZc))
   with Kf = (kCY1 * (Myo_S * F_actin)) s-1, Kr = kNC s-1, kCY1 = 0.2 s-1.uM-1
   in Cyto
11. R34: Fak [Cyto] => Fakp [Cyto]
   rate = ((Kf * Fak) - (Kr * Fakp))
   with Kf = (ksf * Emol * unitconversionfactor * SAV / (C + Emol)) molecules.um-2.s-1.uM-1, Kr = 0 molecules.um-2.s-1.uM-1
   in PM
12. R35: Fakp [Cyto] => Fak [Cyto]
   rate = ((Kf * Fakp) - (Kr * Fak))
   with Kf = 0.035 s-1, Kr = 0 s-1
   in Cyto
13. R36: RhoAGDP [Cyto] <=> RhoAGTP_MEM [PM]
   modifiers: Fakp [Cyto], Pyk2_p [Cyto]
   rate = ((Kf * RhoAGDP) - (Kr * RhoAGTP_MEM))
   with Kf = ((kfkp * (1.0 + (gamma * (Fakp ^ n2))) * unitconversionfactor * SAV) + (KrhoA1 * Pyk2_p)) molecules.um-2.s-1.uM-1, Kr = 0 s-1, n2 = 5 1, KrhoA1 = 230 molecules.um-2.s-1.uM-2
   in PM
14. R33: Fak [Cyto] <=> Fakp [Cyto]
   rate = ((Kf * Fak) - (Kr * Fakp))
   with Kf = 0.015 s-1, Kr = 0 s-1
   in Cyto
15. R53: NPC [NM] <=> NPC_S [NM]
   modifiers: Myo_S [Cyto], F_actin [Cyto], LaminA [NM]
   rate = ((Kf * NPC) - (Kr * NPC_S))
   with Kf = (kfNPC * Myo_S * F_actin * LaminA) s-1, Kr = krNPC s-1
   in NM
16. R52: LaminAp [NM] <=> LaminA [NM]
   modifier: F_actin [Cyto]
   rate = ((Kf * LaminAp) - (Kr * LaminA))
   with Kf = ((Kflam * Ecyt) / (Clam + Ecyt)) s-1, Kr = 0.001 s-1, Clam = 100 kPa, Ecyt = (KE * (F_actin ^ ne)) kPa, Kflam = 0.06 s-1, ne = 2.1 1, KE = 3.8e-05 kPa.uM-1
   in NM
17. R56: YAPTAZc [Cyto] <=> YAPTAZnuc [Nuc]
   modifier: NPC_S [NM]
   rate = ((Kf * YAPTAZc) - (Kr * YAPTAZnuc))
   with Kf = ((kin2 * NPC_S) + kinSolo2) molecules.um-2.s-1.uM-1, Kr = kout2 molecules.um-2.s-1.uM-1, kin2 = 4 s-1.uM-1, kinSolo2 = 1 molecules.um-2.s-1.uM-1, kout2 = 1 molecules.um-2.s-1.uM-1
   in NM
18. R1: Ligand [ECM] + GR [PM] <=> L_GR [PM]
   rate = (((Kf * Ligand) * GR) - (Kr * L_GR))
   with Kf = Kf_r1 s-1.uM-1, Kr = (0.0015 * Kf_r1) s-1, Kf_r1 = 5 s-1.uM-1
   in PM
19. R2: GqGDP [PM] + L_GR [PM] <=> L_GR_GqGDP [PM]
   rate = (((Kf * GqGDP) * L_GR) - (Kr * L_GR_GqGDP))
   with Kf = 1 um2.s-1.molecules-1, Kr = 0.001 s-1
   in PM
20. R3: GqGDP [PM] + GR [PM] <=> GR_GqGDP [PM]
   rate = (((Kf * GqGDP) * GR) - (Kr * GR_GqGDP))
   with Kf = 0.000275 um2.s-1.molecules-1, Kr = 7.535 s-1
   in PM
21. R4: Ligand [ECM] + GR_GqGDP [PM] <=> L_GR_GqGDP [PM]
   rate = (((Kf * Ligand) * GR_GqGDP) - (Kr * L_GR_GqGDP))
   with Kf = 0.602 s-1.uM-1, Kr = 0.000903 s-1
   in PM
22. R5: L_GR_GqGDP [PM] <=> L_GR [PM] + GqGTP [PM]
   rate = ((Kf * L_GR_GqGDP) - ((Kr * L_GR) * GqGTP))
   with Kf = 22.2 s-1, Kr = 0 um2.s-1.molecules-1
   in PM
23. R6: L_GR_GqGDP [PM] <=> L_GR_GqGDP_P [PM]
   rate = ((Kf * L_GR_GqGDP) - (Kr * L_GR_GqGDP_P))
   with Kf = 0.0622 s-1, Kr = 0 s-1
   in PM
24. R7: GqGTP [PM] <=> GqGDP [PM]
   rate = ((Kf * GqGTP) - (Kr * GqGDP))
   with Kf = 0.15 s-1, Kr = 0 s-1
   in PM
25. R8: PLCB [PM] + GqGTP [PM] <=> PLCB_GqGTP [PM]
   rate = (((Kf * PLCB) * GqGTP) - (Kr * PLCB_GqGTP))
   with Kf = 0.042 um2.s-1.molecules-1, Kr = 1 s-1
   in PM
26. R9: PLCB [PM] + Ca_Cyt [Cyto] <=> PLCB_Ca [PM]
   rate = (((Kf * PLCB) * Ca_Cyt) - (Kr * PLCB_Ca))
   with Kf = 0.0167 s-1.uM-1, Kr = 0.0167 s-1
   in PM
27. R10: GqGTP [PM] + PLCB_Ca [PM] <=> PLCB_Ca_GqGTP [PM]
   rate = (((Kf * GqGTP) * PLCB_Ca) - (Kr * PLCB_Ca_GqGTP))
   with Kf = 0.042 um2.s-1.molecules-1, Kr = 1 s-1
   in PM
28. R11: Ca_Cyt [Cyto] + PLCB_GqGTP [PM] <=> PLCB_Ca_GqGTP [PM]
   rate = (((Kf * Ca_Cyt) * PLCB_GqGTP) - (Kr * PLCB_Ca_GqGTP))
   with Kf = 0.0334 s-1.uM-1, Kr = 0.00334 s-1
   in PM
29. R12: PLCB_Ca_GqGTP [PM] <=> GqGDP [PM] + PLCB_Ca [PM]
   rate = ((Kf * PLCB_Ca_GqGTP) - ((Kr * GqGDP) * PLCB_Ca))
   with Kf = 6 s-1, Kr = 0 um2.s-1.molecules-1
   in PM
30. R13: PLCB_GqGTP [PM] <=> GqGDP [PM] + PLCB [PM]
   rate = ((Kf * PLCB_GqGTP) - ((Kr * GqGDP) * PLCB))
   with Kf = 6 s-1, Kr = 0 um2.s-1.molecules-1
   in PM
31. R15: PIP2 [PM] <=> IP3 [Cyto] + DAG [Cyto]
   modifier: PLCB_Ca_GqGTP [PM]
   rate = ((Vmax * PIP2) / (Km + PIP2))
   with Km = (5.0 / CF) molecules.um-2, Vmax = (KIP3_2 * PLCB_Ca_GqGTP) molecules.um-2.s-1, CF = 0.00091 um2.molecules-1
   in PM
32. R14: PIP2 [PM] <=> DAG [Cyto] + IP3 [Cyto]
   modifier: PLCB_Ca [PM]
   rate = ((Vmax * PIP2) / (Km + PIP2))
   with Km = (19.8 / CF) molecules.um-2, Vmax = (KIP3_1 * PLCB_Ca) molecules.um-2.s-1, CF = 0.00091 um2.molecules-1
   in PM
33. R16: IP3 [Cyto] => (nothing)
   rate = (Kdg_IP3 * IP3)
   with Kdg_IP3 = 0.0366 s-1
   in Cyto
34. R17: DAG [Cyto] => (nothing)
   rate = (Kdg_DAG * DAG)
   with Kdg_DAG = 0.0055 s-1
   in Cyto
35. R30: Ca_Cyt [Cyto] + cPKC [Cyto] <=> cPKC_Ca [Cyto]
   rate = (((Kf * Ca_Cyt) * cPKC) - (Kr * cPKC_Ca))
   with Kf = 0.6 s-1.uM-1, Kr = 0.5 s-1
   in Cyto
36. R31: DAG [Cyto] + cPKC_Ca [Cyto] <=> cPKC_Ca_DAG [Cyto]
   rate = (((Kf * DAG) * cPKC_Ca) - (Kr * cPKC_Ca_DAG))
   with Kf = 0.008 s-1.uM-1, Kr = 8.6348 s-1
   in Cyto
37. R29: nPKC [Cyto] + DAG [Cyto] <=> nPKC_DAG [Cyto]
   rate = (((Kf * nPKC) * DAG) - (Kr * nPKC_DAG))
   with Kf = 0.0006 s-1.uM-1, Kr = 0.1 s-1
   in Cyto
38. R32: cPKC_Ca_DAG [Cyto] <=> cPKC_Ca_DAG_S [Cyto]
   modifier: F_actin [Cyto]
   rate = ((Kf * cPKC_Ca_DAG) - (Kr * cPKC_Ca_DAG_S))
   with Kf = (Kfn * F_actin) s-1, Kr = Krfn s-1, Kfn = 1 s-1.uM-1, Krfn = 0.018 s-1
   in Cyto
39. R47: MST12 [Cyto] <=> MST12P [Cyto]
   modifiers: AKTPP [Cyto], cPKC_Ca_DAG_S [Cyto]
   rate = ((Vmax * MST12) / (Km + MST12))
   with Km = (KbasalMSTPdeg + AKTPP) uM, Vmax = ((KfMST * (cPKC_Ca_DAG_S - cPKC_F_THR)) * (cPKC_Ca_DAG_S > cPKC_F_THR)) uM.s-1, KfMST = 10 s-1, cPKC_F_THR = 0.013 uM, KbasalMSTPdeg = 0.1 uM
   in Cyto
40. R22: AKT [Cyto] <=> AKTPP [Cyto]
   modifiers: CaMKIIP [Cyto], Fakp [Cyto]
   rate = ((Kf * AKT) - (Kr * AKTPP))
   with Kf = ((Kf1 * CaMKIIP) + (Kf2 * Fakp)) s-1, Kr = 0 s-1, Kf2 = 0.0002 s-1.uM-1, Kf1 = 0.0001 s-1.uM-1
   in Cyto
41. R26: JNK [Cyto] <=> JNK_p [Cyto]
   modifier: Ca_Cyt [Cyto]
   rate = ((Kf * JNK) - (Kr * JNK_p))
   with Kf = (Kf_26 * Ca_Cyt) s-1, Kr = 0 s-1, Kf_26 = 0.00171 s-1.uM-1
   in Cyto
42. R28: Pyk2 [Cyto] <=> Pyk2_p [Cyto]
   modifier: CaMKIIP [Cyto]
   rate = ((Kf * Pyk2) - (Kr * Pyk2_p))
   with Kf = (Kf_pyk * CaMKIIP) s-1, Kr = Kr_pyk s-1, Kf_pyk = 0.0027 s-1.uM-1, Kr_pyk = 0.00039 s-1
   in Cyto
43. R20: Ca_Cyt [Cyto] + Buffercyt [Cyto] <=> Buffercyt_Ca [Cyto]
   rate = (((Kf * Ca_Cyt) * Buffercyt) - (Kr * Buffercyt_Ca))
   with Kf = Kf_Buffer s-1.uM-1, Kr = (Kf_Buffer * Kd_Buffer) s-1
   in Cyto
44. R24: CaMKII [Cyto] <=> CaMKIIP [Cyto]
   modifier: Ca_CaM [Cyto] (raises the rate)
   rate = (((Kcat1 * (Ca_CaM ^ 4.0) * CaMKII) / ((Km1 ^ 4.0) + (Ca_CaM ^ 4.0))) + ((Kcat2 * CaMKIIP * CaMKII) / (Km2 + CaMKII)))
   with Km2 = 10 uM, Kcat2 = 1 uM-1.s-1, Kcat1 = 120 uM-1.s-1, Km1 = 1 uM
   in Cyto
45. R25: CaMKIIP [Cyto] <=> CaMKII [Cyto]
   rate = ((Vmax * CaMKIIP) / (Km + CaMKIIP))
   with Km = 3 uM, Vmax = (Kcat_25 * PP1) uM.s-1, Kcat_25 = 15 1
   in Cyto
46. R46: Arp23 [Cyto] <=> Arp23_S [Cyto]
   modifier: CaMKIIP [Cyto]
   rate = ((Kf * Arp23) - (Kr * Arp23_S))
   with Kf = (KfArp * CaMKIIP) s-1, Kr = 0.1 s-1, KfArp = 0.0001 s-1.uM-1
   in Cyto
47. R54: YAPTAZc [Cyto] <=> YAPTAZcP [Cyto]
   modifier: LATS12_P [Cyto]
   rate = ((Vmax * YAPTAZc) / (Km + YAPTAZc))
   with Km = 1 uM, Vmax = (KY * LATS12_P) uM.s-1, KY = 100 s-1
   in Cyto
48. R21: Ca_Cyt [Cyto] + CaM [Cyto] <=> Ca_CaM [Cyto]
   rate = ((kf * (Ca_Cyt ^ 4.0) * CaM) - (Kr * Ca_CaM))
   with Kr = Kr_CaM s-1, kf = Kf_CaM uM-4.s-1, Kf_CaM = 1000 1, Kr_CaM = 1 1
   in Cyto
49. R19: PA [PM] <=> DAG [Cyto]
   rate = ((Kf * PA) - (Kr * DAG))
   with Kf = 350.27 s-1, Kr = 10000 molecules.um-2.s-1.uM-1
   in PM
50. R18: (nothing) => PA [PM]
   modifier: Ligand [ECM] (raises the rate)
   rate = (K11 * Ligand)
   with K11 = 4.6 molecules.um-2.s-1.uM-1
   in PM
51. R58: TGS [Cyto] <=> TGSm [Cyto]
   modifier: TG [ECM]
   rate = ((Kf * TGS) - (Kr * TGSm))
   with Kf = ((KfTG * TGdose) + Kbas) s-1, Kr = (4.0 * Kbas) s-1, Kbas = 0.00027 s-1, KfTG = 0.00135 s-1.uM-1, TGdose = TG uM
   in Cyto
52. R57: PP2Ac [Cyto] <=> PP2Ac_S [Cyto]
   modifiers: Ligand [ECM], TG [ECM]
   rate = ((Kf * PP2Ac) - (Kr * PP2Ac_S))
   with Kf = ((Kf1 * Ligand) + kf3 + (Kf2 * TG)) s-1, Kr = 9.44e-05 s-1, Kf2 = 1.128e-06 s-1.uM-1, Kf1 = 4.7e-05 s-1.uM-1, kf3 = 3.882e-06 s-1
   in Cyto
53. R23: AKTPP [Cyto] <=> AKT [Cyto]
   modifier: PP2Ac_S [Cyto]
   rate = ((Vmax * AKTPP) / (Km + AKTPP))
   with Km = 0.067 uM, Vmax = (Kcat * PP2Ac_S) uM.s-1, Kcat = 0.00047 s-1
   in Cyto
54. R27: JNK_p [Cyto] <=> JNK [Cyto]
   modifier: PP2Ac_S [Cyto]
   rate = ((Vmax * JNK_p) / (Km + JNK_p))
   with Km = 0.0011 uM, Vmax = (Kcat_27 * PP2Ac_S) uM.s-1, Kcat_27 = 0.00229 s-1
   in Cyto
55. R48: MST12P [Cyto] <=> MST12 [Cyto]
   modifier: PP2Ac_S [Cyto]
   rate = ((Vmax * MST12P) / (Km + MST12P))
   with Km = KmMSTPP2A uM, Vmax = (KfMSTPP2A * PP2Ac_S) uM.s-1, KfMSTPP2A = 40 s-1, KmMSTPP2A = 1 uM
   in Cyto
56. R45: Merlin [Cyto] <=> Merlin_S [Cyto]
   modifiers: Ca_Cyt [Cyto], F_actin [Cyto]
   rate = ((Kf * Merlin) - (Kr * Merlin_S))
   with Kf = (KfMerlin * Ca_Cyt * F_actin) s-1, Kr = 1 s-1, KfMerlin = 0.01 s-1.uM-2
   in Cyto
57. R50: LATS12_P [Cyto] <=> LATS12 [Cyto]
   modifier: PP2Ac_S [Cyto]
   rate = ((Vmax * LATS12_P) / (Km + LATS12_P))
   with Km = KmlatsPP2A uM, Vmax = (KflatsPP2A * PP2Ac_S) uM.s-1, KflatsPP2A = 40 s-1, KmlatsPP2A = 1 uM
   in Cyto
58. R49: LATS12 [Cyto] <=> LATS12_P [Cyto]
   modifiers: JNK_p [Cyto], cPKC_Ca_DAG_S [Cyto], Merlin_S [Cyto], nPKC_DAG [Cyto], MST12P [Cyto], aPKC [Cyto]
   rate = ((Vmax * LATS12) / (Km + LATS12))
   with Km = ((Kj_LATS * JNK_p) + (Kc_LATS * cPKC_Ca_DAG_S)) uM, Vmax = ((Kf2_LATS * Merlin_S) + (Kf3_LATS * nPKC_DAG) + (Kf1_LATS * MST12P)) uM.s-1, Kf3_LATS = 100 s-1, Kf1_LATS = (Kf11LATS / aPKC) s-1, Kf2_LATS = 1 s-1, Kf11LATS = 0.4 uM.s-1, Kj_LATS = 1 1, Kc_LATS = 1 1
   in Cyto
59. R6S: L_GR_GqGDP_P [PM] <=> Ligand [ECM] + GR [PM] + GqGDP [PM]
   rate = ((Kf * L_GR_GqGDP_P) - (((Kr * Ligand) * GR) * GqGDP))
   with Kf = RRR s-1, Kr = 0 um2.s-1.uM-1.molecules-1, RRR = 0 s-1
   in PM
60. ER_leak: Ca_Cyt [Cyto] <=> Ca_ER [ER]
   rate = (kf_ERleak * (Ca_Cyt - Ca_ER))
   in ERM
61. IP3R: Ca_Cyt [Cyto] <=> Ca_ER [ER]
   modifier: IP3 [Cyto]
   rate = ((v1 * (((Ca_Cyt * IP3 * d2) / (((Ca_Cyt * IP3) + (IP3 * d2) + (d1 * d2) + (Ca_Cyt * d3)) * (Ca_Cyt + d4))) ^ 3.0)) * (Ca_Cyt - Ca_ER))
   with d4 = 0.08234 uM, d1 = 0.13 uM, d2 = 0.5 uM, d3 = 0.0094 uM, v1 = 10 um.s-1
   in ERM
62. Serca_flux: Ca_Cyt [Cyto] <=> Ca_ER [ER]
   modifier: TGS [Cyto]
   rate = (X * (Vmax_s * (Ca_Cyt ^ n_s)) / ((Ca_Cyt ^ n_s) + (Km_s ^ n_s)))
   with n_s = 1 1, Km_s = 0.5 uM, Vmax_s = 1.9 um.uM.s-1, X = ((TGS - TGS0) * (TGS > TGS0)), TGS0 = 0.4
   in ERM
63. TRP: Ca_Ext [ECM] <=> Ca_Cyt [Cyto]
   rate = ((Kf_TRP * Emol / (C_TRP + Emol)) * (Ca_Ext - Ca_Cyt))
   with C_TRP = 3, Kf_TRP = 0.0001 um3.s-1.molecules-1.uM-1
   in PM
64. PMCA: Ca_Ext [ECM] <=> Ca_Cyt [Cyto]
   rate = ( - Y * ((Vmax_P * (Ca_Cyt ^ n_P)) / ((Ca_Cyt ^ n_P) + (Km_P ^ n_P))))
   with Km_P = 0.2 uM, Vmax_P = 2.5878 um.uM.s-1, n_P = 2 1, Y = 0.6
   in PM
65. SOCE: Ca_Ext [ECM] <=> Ca_Cyt [Cyto]
   modifier: Ca_ER [ER] (lowers the rate)
   rate = ((Ymax_SOCE * (1.0 - (1.0 / (1.0 + ((Km_so / Ca_ER) ^ n_so))))) * (Ca_Ext - Ca_Cyt))
   with Km_so = 21.26 uM, n_so = 4.2 1
   in PM
66. PM_leak: Ca_Ext [ECM] <=> Ca_Cyt [Cyto]
   modifier: TGSm [Cyto]
   rate = ((Amp * kf_PMleak * (Ca_Ext - Ca_Cyt)) - (Kmit * (TGSm - TGS1) * (TGSm > TGS1)))
   with TGS1 = 0.41 uM, Kmit = 0.53 um.s-1
   in PM

Parameters
ksf = 0.379 s-1; C = 3.25 kPa; Emol = 0 kPa; kdf = 0.035 s-1; kfkp = 0.0168 s-1; gamma = 60 uM-5; kdp = 0.625 s-1; krp = 0.648 uM-1.s-1; alpha = 50 uM-1; epsilon = 36 uM-1; kdep = 3.5 s-1; kr = 2 s-1
kdmdia = 0.005 s-1; kdmy = 0.067 s-1; kdrock = 0.8 s-1; kfc1 = 4 uM-1.s-1; k11 = 16 uM-1; kmp = 0.002 uM-1.s-1; kra = 0.4 s-1; tau = 55.49 uM-1; kly = 120 uM-1.s-1; kmr = 0.03 s-1; kturnover = 0.04 s-1; ROCKT = 0.3 uM
mDiaT = 0.165 uM; kf1 = 0.07 s-1; kCN = 0 s-1; kCY = 7.6e-06 uM-2.s-1; kNC = 1 s-1; kll = 16 uM-1; unitconversionfactor = 602.2 molecules.um-3.uM-1; kf = 0.015 s-1; SAV = 1.8 um; kfNPC = 2.8e-07 um2.s-1.uM-2.molecules-1; krNPC = 8.7 s-1; Clamin = 100 kPa
Kcat_R14 = 10 s-1; K_STIM1 = 1 um3.s-1.molecules-1; K_TRP = 0 um3.s-1.molecules-1.uM-1; PP2A = 0.01 uM; PP1 = 0.449 uM.s-1; time_reg_P = 5 s-1.uM-1; KIP3_2 = 9.7549 s-1; KIP3_1 = 0.7778 s-1; Kr_STIM1 = 0.01; Kf_STIM1 = 0.001; Kr_CaM = 1; Kf_CaM = 1000
Kf_Buffer = 500 s-1.uM-1; Kd_Buffer = 10 uM; kf_ERleak = 0.0021 um.s-1; kf_PMleak = 3.31e-05 um.s-1; Kact_STIM1 = 1e-10 um3.s-1.molecules-1; Kbasal_TRP = 1e-06 um3.s-1.molecules-1.uM-1; v1 = 10 um.s-1; IP30 = 0.01 uM; Vmax_Serca = 1.9 um.uM.s-1; Km_Serca = 0.5 uM; Y = 0.6; X = (0.4 - TGSm)
Amp = 1 1; PP1param = 1 uM.s-1; sc1 = 20 uM-1; KMST = 12.5 s-1; KmMSTPP2A = 1 uM; KfMSTPP2A = 40 s-1; Ymax_SOCE = 0.000213